Pathway figure: TGFB/SMAD signaling pathway
Paper: TGF-β Signaling. Kalliopi Tzavlaki, et al. Biomolecules. 2020 Mar;10(3):487. PMC7175140, F3
Automatic matches of the figure's words to Homo sapiens gene names (unchecked): SMAD2, SMAD3, SMAD7, SMAD4, TF

Caption: The TGF-β/SMAD signaling pathway. During the first steps of TGF-β signaling, TGF-β ligand binds to a heteromeric complex of type II, and type I receptors (A). Upon ligand binding, type II receptor phosphorylates and activates type I receptor (B). Activated type I receptor in turn phosphorylates and activates the receptor-activated SMADs (R-SMADs), SMAD2 and SMAD3 (C). SMAD7 competes with R-SMADs for interacting with type I receptor, thus preventing R-SMAD activation and proper propagation of the signaling. Activated R-SMADs dissociate from type I receptors in order to form a complex with the common mediator SMAD4 (D). The trimeric complex translocates to the nucleus where it associates with high-affinity DNA binding transcription factors (TF) and chromatin remodeling proteins (CR) in order to positively or negatively regulate the transcription of target genes (E). SMAD7 can also inhibit the transcriptional activity of the nuclear SMAD complex.
